SHQ1 (SGD:S000001366)
GO-CAM causal activity model. Organism: Saccharomyces cerevisiae S288C.

Annotated activities:
- SHQ1 acts in box H/ACA snoRNP assembly [mutant phenotype, physical interaction: PMID 12228251]
- SHQ1 has protein binding [physical interaction: PMID 12228251]
Other statements:
- SHQ1 (located in cytosol) [direct assay: PMID 22932476]
- SHQ1 (located in nucleoplasm) [direct assay: PMID 12228251]
- SHQ1 (located in nucleus) [direct assay: PMID 22932476]